LAMA5: pathway-derived functional interactions
Reactome functional interaction network. Organism: Homo sapiens.

LAMA5 acts on [activation] CDC42, PRNP, RAC1.
LAMA5 acts on [catalysis, same complex] FYN.
LAMA5 is acted on by [catalysis, same complex, shared input] PTK2, PTK2B.
LAMA5 is acted on by [catalysis] MMP14, TMPRSS6.
LAMA5 is acted on by [expression control] TFAP2A, TFAP2C.
LAMA5 is functionally linked, without direction, to [same complex, same reaction] CHRM1, CHRNA1.
LAMA5 is functionally linked, without direction, to [same complex, shared input] ACTB, ACTBL2, ACTG1, ACTN1, ACTN2, ACTN4, AGRN, ARHGEF6, ARHGEF7, CAV1, DAG1, DMBT1, DMD, FLNA, FLNB, HSPG2, ITGA1, ITGA10, ITGA11, ITGA2, ITGA2B, ITGA3, ITGA4, ITGA5, ITGA6, ITGA7, ITGA8, ITGA9, ITGAD, ITGAE, ITGAL, ITGAM, ITGAV, ITGAX, ITGB1, ITGB2, ITGB4, ITGB5, ITGB6, ITGB7, ITGB8, ITGBL1, JAK2, NID1, NID2, NTN4, PAK2, PAK3, PAK4, PAK5, PAK6, RAPSN, RPSA, SDC1, VCL.
LAMA5 is functionally linked, without direction, to [same complex] COL10A1, COL11A1, COL11A2, COL12A1, COL13A1, COL14A1, COL15A1, COL16A1, COL17A1, COL1A1, COL1A2, COL20A1, COL27A1, COL2A1, COL3A1, COL4A1, COL4A2, COL4A3, COL4A4, COL4A5, COL4A6, COL5A1, COL5A2, COL5A3, COL6A1, COL6A2, COL6A3, COL8A1, COL8A2, COL9A1, COL9A2, COL9A3, FN1, LAMB1, LAMB2, LAMC1, LAMC2.
LAMA5 is functionally linked, without direction, to [shared input] LIMS1, PARVA, PARVB.